Candidate Homo sapiens genes, from OCR of the figure and alias matching: RPSA, RPS18, RPS23, RPL31, RPS11, RPL27A, RPL12, PUM3, RPL28, RPL23, RPL10A, MVP, HNRNPU, HNRNPC, HNRNPA3, HNRNPR, HNRNPA2B1, HNRNPA1, XRN2, FAU, RPS4X, RPS26, RPS8, RPS3, RPS25, RPS20, RPS19, RPS16, RPS12, RPS24, RPS2, RPS17, RPS15A, RPS10, RPLP2, RPLP0, RPL7, RPL39, RPL26, RPL22, RPL18A, RPL18, RPL14, RPL10, RPL13A

Caption: Blue nodes show a canonical upstream signalling pathway in which adenine inhibits AMP-kinase, which results in inhibition of mTORC1 and stimulation of S6 kinase 1 (S6K1). Activation of s6K1 leads to increased expression of a large number of genes. Genes that were upregulated in proximal tubule cells in at least one patient with diabetic kidney disease (DKD) were mapped to ribosomal biosynthesis pathways (orange)18. This analysis shows that multiple components of the ribosomal complex were upregulated in patients with DKD. This upregulation could potentially contribute to the cellular hypertrophy and fibrosis that is observed in DKD
Paper: Spatial metabolomics and multiomics integration for breakthroughs in precision medicine for kidney disease. Kumar Sharma, et al. Nat Rev Nephrol. 2026 Feb;22(2). PMC13264805, F3
Pathway figure: Inferred adenine regulation of ribosomal biogenesis pathways
